Candidate Homo sapiens genes, from OCR of the figure and alias matching: MT-CO1, LTA, LTB, HPGDS, PGF

Caption: The eicosanoid-biosynthetic pathway (AA metabolism). The AA released by PLA2 from cellular membrane is metabolized to various eicosanoids through the COX and LOX pathways. Structures and representative bioactivities of individual eicosanoids and their biosynthetic enzymes are shown. H- and L-PGDS, hematopoietic and lipocalin-type PGD2 synthases, respectively; PGFS, PGF2α synthase, PGIS, PGI2 synthase; mPGES-1, microsomal PGE2 synthase-1; TXS, TX synthase; 12-HHT, 12-hydroxyheptadecatrenoic acid; 12-HETE, 12-hydroxyeicosatetraenoic acid; FLAP, 5-LOX-activating protein; LTA4H, LTA4 hydrolase; LTC4S, LTC4 synthase.
Paper: Lipoquality control by phospholipase A2 enzymes. Makoto MURAKAMI. Proc Jpn Acad Ser B Phys Biol Sci. 2017 Nov 10;93(9):677-702. PMC5743847, F1
Pathway figure: Lipoquality control by phospholipase A2 enzymes
